4-hydroxy-3-methylbut-2-en-1-yl diphosphate synthase (ispG, PA3803); also called 1-hydroxy-2-methyl-2-(E)-butenyl 4-diphosphate synthase, Protein gcpE, Protein E

Organism: Pseudomonas aeruginosa PAO1
General function: Involved in catalytic activity
Specific function: Converts 2C-methyl-D-erythritol 2,4-cyclodiphosphate (ME-2,4cPP) into 1-hydroxy-2-methyl-2-(E)-butenyl 4-diphosphate

Reactions:
2-C-Methyl-D-erythritol-2,4-cyclodiphosphate + 2 Reduced ferredoxin + Oxidized ferredoxin <=> 1-Hydroxy-2-methyl-2-butenyl 4-diphosphate + Water + 2 Oxidized ferredoxin + Reduced ferredoxin

Metabolites:
1-Hydroxy-2-methyl-2-(E)-butenyl 4-diphosphate; 1-Hydroxy-2-methyl-2-butenyl 4-diphosphate; 2-C-Methyl-D-erythritol 2,4-cyclodiphosphate; 2-C-Methyl-D-erythritol-2,4-cyclodiphosphate; Hydrogen ion; Water

Gene Ontology:
Function: 4-hydroxy-3-methylbut-2-en-1-yl diphosphate synthase activity; binding; catalytic activity; cation binding; ion binding; iron ion binding; metal ion binding; oxidoreductase activity; oxidoreductase activity, acting on CH or CH2 groups; oxidoreductase activity, acting on CH or CH2 groups, with an iron-sulfur protein as acceptor; transition metal ion binding
Process: cellular lipid metabolic process; cellular metabolic process; isoprenoid biosynthetic process; isoprenoid metabolic process; lipid metabolic process; metabolic process; oxidation reduction; primary metabolic process; terpenoid biosynthetic process; terpenoid metabolic process